Organism: Salmonella typhi

Sub-pathway: (R)-lactate from methylglyoxal
Step 1 of 2: Lactoylglutathione lyase, gene gloA (STY1687), UniProt P0A1Q3, EC 4.4.1.5
  (R)-S-lactoylglutathione = methylglyoxal + glutathione [RHEA:19069]
  Cofactors: Ni(2+)
  Function: Catalyzes the conversion of hemimercaptal, formed from methylglyoxal and glutathione, to S-lactoylglutathione.
Step 2 of 2: Hydroxyacylglutathione hydrolase, gene gloB (STY0282), UniProt Q8Z983, EC 3.1.2.6
  an S-(2-hydroxyacyl)glutathione + H2O = a 2-hydroxy carboxylate + glutathione + H(+) [RHEA:21864]
  Cofactors: Zn(2+)
  Function: Thiolesterase that catalyzes the hydrolysis of S-D-lactoyl-glutathione to form glutathione and D-lactic acid.
  Evidence for the pathway: by sequence model

Pathway: methylglyoxal degradation (secondary metabolite metabolism) in Salmonella typhi.
